Pathway figure: Simplified schematic overview of the MAPK and PI3K signaling pathway
Paper: Treatment Individualization in Colorectal Cancer. Robin M. J. M. van Geel, et al. Curr Colorectal Cancer Rep. 2015;11(6):335-344. PMC4653238, F1
